a (3R)-3-hydroxyhexacosanoyl-[acp domain within a fatty acid synthase] (cpd48910) in ModelSEED biochemistry

formula C40H76N3O10PR2S, charge 0; SMILES *[NH2+][C@@H](COP(=O)([O-])OCC(C)(C)[C@@H](O)C(=O)NCCC(=O)NCCSC(=O)C[C@H](O)CCCCCCCCCCCCCCCCCCCCCCC)C(*)=O

Synonyms: a (3R)-3-hydroxycerotoyl-[acp domain within a fatty acid synthase]

MetaCyc R-3-hydroxycerotoyl-TYPE-I-FAS-ACPs

Consumed in:
- NADP + a (3R)-3-hydroxyhexacosanoyl-[acp domain within a fatty acid synthase] <=> NADPH + H+ + a 3-oxohexacosanoyl-[acp domain within a fatty acid synthase] (rxn57435)
- a (3R)-3-hydroxyhexacosanoyl-[acp domain within a fatty acid synthase] <=> H2O + a (2E)-hexacos-2-enoyl-[acp domain within a fatty acid synthase] (rxn57722)